ProsB, Decarboxylase (MITE MITE0000171; genpept WPM83321.1)

Organism: Phaeosphaeria sp. TTI001159
Cluster: Roseopurpurin C, Roseopurpurin D, Roseopurpurin G (MIBiG BGC0003094)

Reaction 1: decarboxylation
  Cc1cc(O)c(C)c2c1C(=O)Oc1c(C)c(O)c(C(=O)O)c(C)c1O2 => Cc1cc(O)c(C)c2c1Oc1c(C)c(O)cc(C)c1C(=O)O2 [intermediate]
  reaction SMARTS: [#6:17]-[c:25]1[c:24][c:23](-[#8:19])[c:22](-[#6:16])[c:21]2-[#8:18]-[c:10]3[c:9](-[#6:5])[c:8](-[#6:3](-[#8:1])=[O:2])[c:7](-[#8:4])[c:11](-[#6:6])[c:12]3-[#8:13]-[#6:15](=[O:14])-[c:20]12>>[#6:5]-[c:9]1[c:8][c:7](-[#8:4])[c:11](-[#6:6])[c:12]2-[#8:13]-[#6:15](=[O:14])-[c:20]3[c:25](-[#6:17])[c:24][c:23](-[#8:19])[c:22](-[#6:16])[c:21]3-[#8:18]-[c:10]12
  evidence: Heterologous expression; doi:10.1073/pnas.2310522120

References: doi:10.1073/pnas.2310522120